Organism: Homo sapiens

Regulation collected from pathway and interaction resources:
AR (Androgen receptor) regulates transcription of [this gene product] [HTRIdb; PMID 20610535]

Intercellular roles and location: ecm, extracellular, secreted

Target: IMPG1
Identifier: Q17R60
Protein name: Interphotoreceptor matrix proteoglycan 1